Organism: Bacillus cereus (strain ATCC 10987 / NRS 248)

Member: Acyl carrier protein, gene acpP (BCE_3892), UniProt Q732M0
  Location: Cytoplasm
  Function: Carrier of the growing fatty acid chain in fatty acid biosynthesis.
  Evidence for the pathway: by sequence model

Pathway: fatty acid biosynthesis (lipid metabolism) in Bacillus cereus (strain ATCC 10987 / NRS 248).
